5-chloro-4-hydroxy-2-oxopentanoate (cpd22878) in ModelSEED biochemistry

formula C5H6ClO4, charge -1, mass 166.0; SMILES O=C([O-])C(=O)C[C@H](O)CCl; InChIKey FHWPHVIGZZAXIQ-VKHMYHEASA-M

Synonyms: 5-chloro-4-hydroxy-2-oxovalerate

MetaCyc CPD-11020

Formed in:
- H2O + 2-oxo-5-chloro-4-pentenoate <=> 5-chloro-4-hydroxy-2-oxopentanoate (rxn20891)
- 5-chloro-5-deoxy-D-ribonate => H2O + 5-chloro-4-hydroxy-2-oxopentanoate (rxn22074, EC 4.2.1.-)
Consumed in:
- CoA + 5-chloro-4-hydroxy-2-oxopentanoate + Oxidized-ferredoxins <=> CO2 + H+ + 4-chloro-3-hydroxybutyryl-CoA + Reduced-ferredoxins (rxn22075, EC 4.1.1.-)
- CoA + 5-chloro-4-hydroxy-2-oxopentanoate + 2 Oxidized-ferredoxins <=> CO2 + H+ + 4-chloro-3-hydroxybutyryl-CoA + 2 Reduced-ferredoxins (rxn45089)
- 5-chloro-4-hydroxy-2-oxopentanoate <=> H2O + (3E)-5-chloro-2-oxopent-3-enoate (rxn46158, EC 4.2.1.80)